# KDM5B
Type: protein
Organism: Homo sapiens
Identifier: Q9UGL1
Protein name: Lysine-specific demethylase 5B

Curated causal relations that act on it:
- 2-oxoglutarate(2-) (small molecule) up-regulates the activity of KDM5B by chemical activation.
  Evidence (PMID 29981745): Histone lysine demethylases (KDMs) are 2-oxoglutarate-dependent dioxygenases (2-OGDDs) that regulate gene expression by altering chromatin structure.  2-OG is a central intermediate of the Krebs cycle, where it is produced by isocitrate dehydrogenase (IDH) isoenzymes 2 and 3.
- HEXIM1 (Protein HEXIM1) up-regulates the activity of KDM5B by relocalization.
  Evidence (PMID 31776402; Homo sapiens, MDA-MB-231 cell): We previously reported that the tumor suppressor HEXIM1 is a mediator of KDM5B recruitment to its target genes, and HEXIM1 is required for the inhibition of nuclear hormone receptor activity by KDM5B.
- PARP1 (Poly [ADP-ribose] polymerase 1) up-regulates the activity of KDM5B by relocalization.
  Evidence (PMID 33859667; Homo sapiens): The mechanism of KDM5B recruitment is quite specific and requires the presence of nucleosomes containing histone variant MacroH2A1.1 and PARylation by PARP1.
- EPAS1 (Endothelial PAS domain-containing protein 1) increases the expression of KDM5B by transcriptional regulation.
  Evidence (PMID 32938217; Homo sapiens): To this end, we confirm that KDM3A, KDM4B, KDM4C, KDM5B, KDM5C, and KDM62 are direct targets of HIF-1a while extent the list of known targets to KDM2A, KDM2B, KDM4D, KDM5A, and KDM6A. The results demonstrated that majority of the KDMs were similarly induced (KDM2A, KDM2B, KDM3A, KDM4B, KDM4C, KDM4D, KDM5A, KDM5B, KDM5C, KDM6B, and KDM7A) or repressed (KDM NO66 and KDM1A) by both HIF-1a and HIF-2a.
- HIF1A (Hypoxia-inducible factor 1-alpha) increases the expression of KDM5B by transcriptional regulation.
  Evidence (PMID 32938217; Homo sapiens): To this end, we confirm that KDM3A, KDM4B, KDM4C, KDM5B, KDM5C, and KDM62 are direct targets of HIF-1a while extent the list of known targets to KDM2A, KDM2B, KDM4D, KDM5A, and KDM6A. The results demonstrated that majority of the KDMs were similarly induced (KDM2A, KDM2B, KDM3A, KDM4B, KDM4C, KDM4D, KDM5A, KDM5B, KDM5C, KDM6B, and KDM7A) or repressed (KDM NO66 and KDM1A) by both HIF-1a and HIF-2a.
- Polycomb repressive complex 2 (complex: EED, RBBP4, SUZ12, EZH2, AEBP2) down-regulates the activity of KDM5B.
  Evidence (PMID 35217626; Homo sapiens): Our transcriptomic profiling in AML further identified Kdm5b (also known as Jarid1b, Plu-1, or RBP2-H1), a multifunctional demethylase that can remove histone H3 lysine 4 tri/di-methylation (H3K4me3/2), to be a critical downstream target repressed by PRC2.
- CDK1 (Cyclin-dependent kinase 1) down-regulates the activity of KDM5B by phosphorylation at Ser1456 (FKLERERsYELVRSA).
  Evidence (PMID 31776402; Homo sapiens, MDA-MB-231 cell): Phosphorylation of the histone demethylase KDM5B and regulation of the phenotype of triple negative breast cancer Here, we demonstrate that KDM5B is phosphorylated at Ser1456 by the cyclin-dependent kinase 1 (CDK1). Phosphorylation of KDM5B at Ser1456 attenuated the occupancy of KDM5B on the promoters of pluripotency genes.
- RNF4 (E3 ubiquitin-protein ligase RNF4) destabilizes KDM5B by sumoylation.
  Evidence (PMID 33859667; Homo sapiens): Hendriks and coworkers showed that, in response to alkylation damage by methyl methanesulfonate (MMS), SUMOylated JARID1B (KDM5B) is ubiquitylated by the SUMOtargeted ubiquitin ligase RNF4 and degraded by the proteasome, whereas JARID1C (KDM5C) is SUMOylated and recruited to the chromatin to demethylate histone H3K4 (Hendriks et al., 2015).